In silico pathway analysis in cervical carcinoma reveals potential new targets for treatment
In silico pathway analysis in cervical carcinoma reveals potential new targets for treatment. Peter A. van Dam, et al. Oncotarget. 2016 Jan 19;7(3):2780-2795. PMC4823071, F6

. PPI-network associated with MYC signaling.

Text mining of the figure suggests these Mus musculus genes: Pat, pr, Myc, Smad2
